(Glc)2 (Xyl)1
KEGG glycan G08260

Properties
- Mass: 474.4
- Composition: (Glc)2 (Xyl)1

Cross-references
- CCSD
- GlyTouCan: G29150QB
- JCGGDB: JCGG-STR013856
